Mitochondrial proton-transporting ATP synthase complex
Organism: Drosophila melanogaster
Complex Portal accession: CPX-8618
Also called: Mitochondrial respiratory chain complex V; F1-F0 ATP synthase complex

Acts to convert the energy of oxidation-reduction reactions of the electron transport chain (respiration) to the phosphorylation of ADP. The synthesis of ATP is coupled to the respiratory chain via the proton potential. The ATP synthase is a molecular motor composed of two separable parts: F1 and Fo. The F1 portion contains the catalytic sites for ATP synthesis and protrudes into the mitochondrial matrix. Fo forms a proton turbine that is embedded in the inner membrane and connected to the rotor of F1. The flux of protons flowing down a potential gradient powers the rotation of the rotor driving the synthesis of ATP. Thus, the flow of protons though Fo is coupled to the synthesis of ATP. May also play a role in Ca(2+)-induced Ca(2+) release from the mitochondria.

Properties: Multimeric enzyme complex with an overall molecular weight of about 600,000 Da, consisting of an extra-membranous F1 catalytic domain linked by a central stalk to an intrinsic Fo membrane domain.

Gene Ontology: proton-transporting ATP synthase complex (GO:0045259); mitochondrial inner membrane (GO:0005743); proton motive force-driven ATP synthesis (GO:0015986); proton-transporting ATP synthase activity, rotational mechanism (GO:0046933)

Components:
ATPsyngamma (ATP synthase subunit gamma, mitochondrial, UniProt O01666)
ATPsynE (UniProt O77134)
ATP6 (ATP synthase subunit a, UniProt P00850)
blw (ATP synthase subunit alpha, mitochondrial, UniProt P35381)
ATP8 (ATP synthase protein 8, UniProt P84345)
ATPsynbeta (ATP synthase subunit beta, mitochondrial, UniProt Q05825)
ATPsynD (ATP synthase subunit d, mitochondrial, UniProt Q24251)
ATPsynCF6 (ATP synthase-coupling factor 6, mitochondrial, UniProt Q24407)
ATPsynO (ATP synthase subunit O, mitochondrial, UniProt Q24439)
ATPsynC (UniProt Q6NN09)
ATPsynB (ATP synthase subunit b, mitochondrial, UniProt Q94516)
ATPsynG (UniProt Q9VKM3)
sun (Protein stunted, UniProt Q9VXN2)
ATPsynF (Putative ATP synthase subunit f, mitochondrial, UniProt Q9W141)
Neb-cGP (UniProt Q9W2U8)
ATPsyndelta (UniProt Q9W2X6)

EC: 7.1.2.2
Rhea reactions: RHEA:57720
Evidence: biological system reconstruction evidence based on inference from background scientific knowledge used in manual assertion (ECO:0005547)
References: PMID 15693940, PMID 25550160